[L-Asp(4-L-Arg)]n+1
KEGG compound C19713

Properties:
* Formula: C10H19N5O5(C10H17N5O4)n

Reactions:
* ATP + [L-Asp(4-L-Arg)]n-L-Asp + L-Arginine <=> ADP + Orthophosphate + [L-Asp(4-L-Arg)]n+1 (R09593, EC 6.3.2.30)
* [L-Asp(4-L-Arg)]n+1(n) + H2O <=> [L-Asp(4-L-Arg)]n(n-1) + L-Asp(4-L-Arg) (R09722, EC 3.4.15.6)

Cross-references:
* PubChem: 135626181
* ChEBI: 190272
